Pathway: chitin degradation
Organism: Salmonella paratyphi A (strain ATCC 9150 / SARB42)

Class: Glycan degradation

Member: Chitooligosaccharide deacetylase, gene chbG (SPA1527), UniProt Q5PHB3, EC 3.5.1.105
  N,N'-diacetylchitobiose + H2O = N-acetyl-beta-D-glucosaminyl-(1->4)-D-glucosamine + acetate [RHEA:27469]
  diacetylchitobiose-6'-phosphate + H2O = N'-monoacetylchitobiose-6'-phosphate + acetate [RHEA:35083]
  Cofactors: Mg(2+)
  Location: Cytoplasm
  Evidence for the pathway: by sequence model
